2',5'-dideoxyadenosine
Homo sapiens, Comparative Toxicogenomics Database, MeSH C021008

Interactions in context:
- 2',5'-dideoxyadenosine inhibits the reaction [Benzo(a)pyrene results in increased expression of CYP1B1 mRNA] (PMID 22167199)

Effects on cell and tissue processes:
- 2',5'-dideoxyadenosine inhibits the reaction [diadenosine pyrophosphate results in decreased apoptotic process], in Neutrophils (PMID 25179165)
